MNXR97602: Demand NADH

Reaction: NADH = NAD(+)
Not balanced or not checked.
Compounds:
- NADH (MNXM10; chebi:57945), C21H27N7O14P2, charge -2, SMILES NC(=O)C1=CN([C@@H]2O[C@H](COP(=O)([O-])OP(=O)([O-])OC[C@H]3O[C@@H](N4C=NC5=C4N=CN=C5N)[C@H](O)[C@@H]3O)[C@@H](O)[C@H]2O)C=CC1
- NAD(+) (MNXM8; chebi:57540), C21H26N7O14P2, charge -1, SMILES NC(=O)C1=CC=C[N+]([C@@H]2O[C@H](COP(=O)([O-])OP(=O)([O-])OC[C@H]3O[C@@H](N4C=NC5=C4N=CN=C5N)[C@H](O)[C@@H]3O)[C@@H](O)[C@H]2O)=C1
EC numbers: 1.8.1.15 (mycothione reductase); 1.8.1.4 (dihydrolipoyl dehydrogenase)

The same reaction in each source database:
- BiGG DM_nadh (Demand NADH): H+ + Nicotinamide adenine dinucleotide = Nicotinamide adenine dinucleotide - reduced
- ModelSEED rxn12950 (1.8.1.4-RXN.c.maizeexp.BCAA-dehydrogenase-DH-lipoyl_BCAA-dehydrogenase-DH-lipoyl; Model-specific reaction, used to affect NADH levels by converting NAD+ to NADH; NAD and NADH exchange): NADH = NAD + H+
- ModelSEED rxn14429 (NAD and NADH exchange; Model-specific reaction, used to affect NADH levels by converting NAD+ to NADH): NAD + H+ = NADH
- ModelSEED rxn37895 (1.8.1.4-RXN.d.maizeexp.BCAA-dehydrogenase-DH-lipoyl_BCAA-dehydrogenase-DH-lipoyl; Model-specific reaction, used to affect NADH levels by converting NAD+ to NADH; NAD and NADH exchange): NAD + H+ = NADH
- ModelSEED rxn37900 (1.8.1.4-RXN.r.maizeexp.BCAA-dehydrogenase-DH-lipoyl_BCAA-dehydrogenase-DH-lipoyl; Model-specific reaction, used to affect NADH levels by converting NAD+ to NADH; NAD and NADH exchange): NAD + H+ = NADH
